MNXR147851: Oleoyl-[acyl-carrier-protein] hydrolase

Reaction: (9Z)-octadecenoate (MNXM1364393) + ACP (MNXM740696) = Oleoyl-[acyl-carrier protein] (MNXM728703) + H2O (WATER)
Not balanced or not checked.
Compounds:
- (9Z)-octadecenoate (MNXM1364393; chebi:30823), C18H33O2, charge -1, SMILES CCCCCCCC/C=C\CCCCCCCC(=O)[O-]
- ACP (MNXM740696; seedM:cpd11493)
- Oleoyl-[acyl-carrier protein] (MNXM728703; keggC:C01203), C18H33OS*, charge 0, SMILES [*]SC(=O)CCCCCCC/C=C\CCCCCCCC
- H2O (WATER; mnx:WATER), H2O, charge 0, SMILES [H]O[H]
EC numbers: 3.1.2.14 (oleoyl-[acyl-carrier-protein] hydrolase)

The same reaction in each source database:
- ModelSEED rxn06251 (Oleoyl-[acyl-carrier-protein] hydrolase; R02814): H2O + Octadecenoyl-ACP = Oleate + ACP
